Kinetic measurements of one enzymatic reaction
Homo sapiens: trans-1,2-dihydrobenzene-1,2-diol dehydrogenase (EC 1.3.1.20). Source: Expression and Characterization of Four Recombinant Human Dihydrodiol Dehydrogenase Isoforms: Oxidation of trans-7,8-Dihydroxy-7,8-dihydrobenzo[alpha]pyrene to the Activated o-Quinone Metabolite Benzo[alpha]pyrene-7,8-dione (PMID 9578563).
  - forward direction; tissue Hep-G2 cell; recombinant; pH 7.4, 25 °C; concentration(NADP+) 0.0023 M, Km(1-Indanole) 0.00017 M, kcat 0.1583 s^-1, kcat/Km(1-Indanole) 933.3 M^-1 s^-1
  - forward direction; tissue Hep-G2 cell; recombinant; pH 7.4, 25 °C; kcat/Km(1-Indanole) 61.67 M^-1 s^-1, Km(1-Indanole) 0.0014 M, kcat 0.08667 s^-1, concentration(NADP+) 0.0023 M
Homo sapiens: trans-1,2-dihydrobenzene-1,2-diol dehydrogenase (EC 1.3.1.20), AKR1C2 (P52895). Source: Expression and Characterization of Four Recombinant Human Dihydrodiol Dehydrogenase Isoforms: Oxidation of trans-7,8-Dihydroxy-7,8-dihydrobenzo[alpha]pyrene to the Activated o-Quinone Metabolite Benzo[alpha]pyrene-7,8-dione (PMID 9578563).
  - forward direction; tissue Hep-G2 cell; recombinant; pH 7.4, 25 °C; kcat/Km(1-Indanole) 183.3 M^-1 s^-1, concentration(NADP+) 0.0023 M, kcat 0.1633 s^-1, Km(1-Indanole) 0.00094 M

Reaction: NADP+ + 1-Indanole <-> Unknown + H+ + NADPH (SABIO-RK)
MetaNetX Reaction: MNXR132900